chromium hexavalent ion (part 1 of 2)
Rattus norvegicus, Comparative Toxicogenomics Database, MeSH C074702

Chromium hexavalent ion results in decreased expression of protein:
- Ar, Cldn11, Crebbp, Fos, Fshr, Gata1, Inhbb, Jun, Ncoa1, Ocln, Rnf14, Sf1, Shbg, Tf, Usf1, Usf2 (PMID 32679048)
- Ccna1, Ccnb1, Ccnd1, Ccnd2, Ccnd3, Ccne2, Cdk1, Cdk2, Cdk4, Cdk6, Pcna (PMID 21621607)
- Gpx1, Prdx3, Sod1, Sod2, Txn2 (PMID 28077780)
- Bcl2, Hmox1, Nqo1, Sirt1 (PMID 35024197)
- Insr, Slc2a2, Slc2a4 (PMID 28911802)
- Gh1, Prl (PMID 18602937)
- Abcb1b (PMID 9815817)
- Lhb (PMID 20079796)
- Xiap (PMID 24530425)

Chromium hexavalent ion results in decreased expression of mRNA:
- Esr1, Esr2, Fshr, Hsd17b1, Hsd17b2, Lhcgr, Nr5a1, Star (PMID 18602937)
- Ar, Cldn11, Inhbb, Ocln, Shbg, Tf (PMID 32679048)
- Cybrd1, Heph, Slc40a1, Slc46a1 (PMID 24418189)
- Hmox1, Nqo1, Sirt1, Sod2 (PMID 35024197)
- Gstm1 (PMID 23470461)

Chromium hexavalent ion results in increased expression of protein:
- Bax, Sod2, Tp53 (PMID 24530425)
- Cdkn1b, Cdkn2a, Cdkn2b (PMID 21621607)
- Ccnd1, Lhb (PMID 32679048)
- Havcr1, Sema3a (PMID 30236763)
- Il1b, Tnf (PMID 35024197)
- Fshb (PMID 18602937)
- Gclc (PMID 18306314)
- Ins1 (PMID 28911802)
- Ripk3 (PMID 36108929)

Chromium hexavalent ion results in increased expression of mRNA:
- Ccnd1, Cdc25b, Clk3, Crybb2, Gpx3, Hspa2, Nqo1, Pola1, Tcp1, Tuba1a (PMID 30690063)
- Slc11a2, Tfrc (PMID 24418189)

Chromium hexavalent ion results in increased activity of protein:
- Mapk1, Mapk3 (PMID 8616849)
- Casp3 (PMID 19459161)
- Cat (PMID 20494564)
- Gpt (PMID 35024197)

Chromium hexavalent ion results in decreased phosphorylation of protein:
- Akt1, Mapk1, Mapk3 (PMID 24530425)

Chromium hexavalent ion results in decreased activity of protein:
- Cat, Sod1 (PMID 17822687)
- Gsr (PMID 12206817)

Chromium hexavalent ion results in increased acetylation of protein:
- Foxo3, Nfe2l2, Rela (PMID 35024197)

Chromium hexavalent ion affects the localization of protein:
- Aifm1, Endog (PMID 19459161)

Chromium hexavalent ion results in increased phosphorylation of protein:
- Mtor, Rps6kb1 (PMID 30236763)

Chromium hexavalent ion affects the activity of protein:
- Anxa1 (PMID 20655937)

Chromium hexavalent ion results in increased cleavage of protein:
- Casp3 (PMID 24530425)

Chromium hexavalent ion results in decreased expression of:
- Xpnpep2 (PMID 25568306)

Chromium hexavalent ion results in increased expression of:
- Xpnpep2 (PMID 25568306)

Interactions in context:
- chromium hexavalent ion results in decreased expression of and results in decreased phosphorylation of AKT1 protein (PMID 28911802)
- [Potassium Dichromate results in increased abundance of chromium hexavalent ion] which results in decreased phosphorylation of AKT1 protein (PMID 35307491)
- chromium hexavalent ion affects the reaction [[Magnesium co-treated with Adenosine Triphosphate] affects the activity of ANXA1 protein] (PMID 20655937)
- chromium hexavalent ion inhibits the reaction [SP1 protein binds to AR promoter] (PMID 32679048)
- [Potassium Dichromate results in increased abundance of chromium hexavalent ion] which affects the expression of AR protein (PMID 38532648)
- [Potassium Dichromate results in increased abundance of chromium hexavalent ion] which results in decreased expression of AR protein (PMID 33675932)
- [Potassium Dichromate results in increased abundance of chromium hexavalent ion] which results in increased expression of ATF6 protein (PMID 30974164)
- [Potassium Dichromate results in increased abundance of chromium hexavalent ion] which results in increased expression of ATG4B protein (PMID 36849043)
- [Potassium Dichromate results in increased abundance of chromium hexavalent ion] which results in increased expression of ATG5 protein (PMID 36849043)
- [Potassium Dichromate results in increased abundance of chromium hexavalent ion] promotes the reaction [6-chloro-2,3,4,9-tetrahydro-1H-carbazole-1-carboxamide results in increased expression of BAX protein] (PMID 35307491)
- [Potassium Dichromate results in increased abundance of chromium hexavalent ion] which results in increased expression of BAX protein (PMID 30974164, 35307491, 36849043)
- Resveratrol inhibits the reaction [chromium hexavalent ion results in increased expression of BAX protein] (PMID 35024197)
- [Potassium Dichromate results in increased abundance of chromium hexavalent ion] promotes the reaction [6-chloro-2,3,4,9-tetrahydro-1H-carbazole-1-carboxamide results in increased expression of BBC3 protein] (PMID 35307491)
- [Potassium Dichromate results in increased abundance of chromium hexavalent ion] which results in increased expression of BBC3 protein (PMID 35307491)
- [6-chloro-2,3,4,9-tetrahydro-1H-carbazole-1-carboxamide co-treated with [Potassium Dichromate results in increased abundance of chromium hexavalent ion]] results in decreased expression of BCL2 protein (PMID 35307491)
- [Potassium Dichromate results in increased abundance of chromium hexavalent ion] which results in decreased expression of BCL2 protein (PMID 30974164, 35307491, 36849043)
- Resveratrol inhibits the reaction [chromium hexavalent ion results in decreased expression of BCL2 protein] (PMID 35024197)
- [6-chloro-2,3,4,9-tetrahydro-1H-carbazole-1-carboxamide co-treated with [Potassium Dichromate results in increased abundance of chromium hexavalent ion]] results in decreased expression of BCL2L1 protein (PMID 35307491)
- [Potassium Dichromate results in increased abundance of chromium hexavalent ion] which results in decreased expression of BCL2L1 protein (PMID 35307491)
- [Potassium Dichromate results in increased abundance of chromium hexavalent ion] which results in increased expression of BECN1 protein (PMID 36849043)
- [Potassium Dichromate results in increased abundance of chromium hexavalent ion] which results in increased cleavage of CASP12 protein (PMID 30974164)
- 6-chloro-2,3,4,9-tetrahydro-1H-carbazole-1-carboxamide promotes the reaction [[Potassium Dichromate results in increased abundance of chromium hexavalent ion] which results in increased cleavage of CASP3 protein] (PMID 35307491)
- benzoylcarbonyl-aspartyl-glutamyl-valyl-aspartyl-fluoromethyl ketone inhibits the reaction [chromium hexavalent ion results in increased activity of CASP3 protein] (PMID 19459161)
- [Potassium Dichromate results in increased abundance of chromium hexavalent ion] promotes the reaction [6-chloro-2,3,4,9-tetrahydro-1H-carbazole-1-carboxamide results in increased cleavage of CASP3 protein] (PMID 35307491)
- [Potassium Dichromate results in increased abundance of chromium hexavalent ion] which results in increased cleavage of CASP3 protein (PMID 35307491, 36849043)
- Ascorbic Acid inhibits the reaction [chromium hexavalent ion results in decreased activity of CAT protein] (PMID 17822687)
- Ellagic Acid inhibits the reaction [chromium hexavalent ion results in decreased activity of CAT protein] (PMID 36108929)
- Plant Extracts inhibits the reaction [chromium hexavalent ion results in decreased activity of CAT protein] (PMID 22344852, 22972417)
- [Potassium Dichromate results in increased abundance of chromium hexavalent ion] which results in decreased activity of CAT protein (PMID 28988497)
- S-allylcysteine inhibits the reaction [[Potassium Dichromate results in increased abundance of chromium hexavalent ion] which results in decreased activity of CAT protein] (PMID 28988497)
- Selenium inhibits the reaction [chromium hexavalent ion results in decreased activity of CAT protein] (PMID 19913299)
- Selenium inhibits the reaction [chromium hexavalent ion results in increased activity of CAT protein] (PMID 20494564)
- Vitamin E inhibits the reaction [chromium hexavalent ion results in decreased activity of CAT protein] (PMID 20079796)
- Ascorbic Acid inhibits the reaction [chromium hexavalent ion results in decreased expression of CCNA1 protein] (PMID 21621607)
- Ascorbic Acid inhibits the reaction [chromium hexavalent ion results in decreased expression of CCNB1 protein] (PMID 21621607)
- Ascorbic Acid inhibits the reaction [chromium hexavalent ion results in decreased expression of CCND1 protein] (PMID 21621607)
- Ascorbic Acid inhibits the reaction [chromium hexavalent ion results in decreased expression of CCND2 protein] (PMID 21621607)
- Ascorbic Acid inhibits the reaction [chromium hexavalent ion results in decreased expression of CCND3 protein] (PMID 21621607)
- Ascorbic Acid inhibits the reaction [chromium hexavalent ion results in decreased expression of CCNE2 protein] (PMID 21621607)
- Ascorbic Acid inhibits the reaction [chromium hexavalent ion results in decreased expression of CDK1 protein] (PMID 21621607)
- Ascorbic Acid inhibits the reaction [chromium hexavalent ion results in decreased expression of CDK2 protein] (PMID 21621607)
- Ascorbic Acid inhibits the reaction [chromium hexavalent ion results in decreased expression of CDK4 protein] (PMID 21621607)
- Ascorbic Acid inhibits the reaction [chromium hexavalent ion results in decreased expression of CDK6 protein] (PMID 21621607)
- Ascorbic Acid inhibits the reaction [chromium hexavalent ion results in increased expression of CDKN2A protein] (PMID 21621607)
- [Potassium Dichromate results in increased abundance of chromium hexavalent ion] which results in increased activity of CTSD protein (PMID 28988497)
- S-allylcysteine inhibits the reaction [[Potassium Dichromate results in increased abundance of chromium hexavalent ion] which results in increased activity of CTSD protein] (PMID 28988497)
- [Potassium Dichromate results in increased abundance of chromium hexavalent ion] which results in decreased expression of CYP11A1 protein (PMID 33675932)
- [Potassium Dichromate results in increased abundance of chromium hexavalent ion] which results in decreased expression of CYP17A1 protein (PMID 33675932)
- [Potassium Dichromate results in increased abundance of chromium hexavalent ion] which affects the expression of CYP19A1 protein (PMID 38532648)
- [Potassium Dichromate results in increased abundance of chromium hexavalent ion] which results in decreased expression of CYP19A1 protein (PMID 33675932)
- [Potassium Dichromate results in increased abundance of chromium hexavalent ion] which results in increased expression of DDIT3 protein (PMID 30974164)
- [Potassium Dichromate results in increased abundance of chromium hexavalent ion] which results in increased expression of DNM1L mRNA (PMID 36849043)
- [Potassium Dichromate results in increased abundance of chromium hexavalent ion] which results in increased expression of DNM1L protein (PMID 36849043)
- Ascorbic Acid inhibits the reaction [chromium hexavalent ion results in decreased expression of ESR1 mRNA] (PMID 18602937)
- [Potassium Dichromate results in increased abundance of chromium hexavalent ion] which results in decreased expression of ESR1 protein (PMID 33675932)
- Ascorbic Acid inhibits the reaction [chromium hexavalent ion results in decreased expression of ESR2 mRNA] (PMID 18602937)
- [Potassium Dichromate results in increased abundance of chromium hexavalent ion] which affects the expression of ESR2 protein (PMID 33675932)
- [Potassium Dichromate results in increased abundance of chromium hexavalent ion] which results in increased expression of ESR2 protein (PMID 38532648)
- Resveratrol inhibits the reaction [chromium hexavalent ion results in increased acetylation of FOXO3 protein] (PMID 35024197)
- Ascorbic Acid inhibits the reaction [chromium hexavalent ion results in increased expression of FSHB protein] (PMID 18602937)
- [Potassium Dichromate results in increased abundance of chromium hexavalent ion] which results in increased expression of FSHB protein (PMID 33675932)
- Vitamin E inhibits the reaction [chromium hexavalent ion results in increased expression of FSHB protein] (PMID 20079796)
- Ascorbic Acid inhibits the reaction [chromium hexavalent ion results in decreased expression of FSHR mRNA] (PMID 18602937)
- chromium hexavalent ion inhibits the reaction [USF1 protein binds to FSHR promoter] (PMID 32679048)
- chromium hexavalent ion inhibits the reaction [USF2 protein binds to FSHR promoter] (PMID 32679048)
- [Potassium Dichromate results in increased abundance of chromium hexavalent ion] which results in decreased expression of FSHR protein (PMID 33675932)
- [Potassium Dichromate results in increased abundance of chromium hexavalent ion] which results in decreased expression of GATA4 protein (PMID 38532648)
- Ascorbic Acid inhibits the reaction [chromium hexavalent ion results in decreased expression of GH1 protein] (PMID 18602937)
- [Potassium Dichromate results in increased abundance of chromium hexavalent ion] which results in increased activity of GLB1 protein (PMID 28988497)
- S-allylcysteine inhibits the reaction [[Potassium Dichromate results in increased abundance of chromium hexavalent ion] which results in increased activity of GLB1 protein] (PMID 28988497)
- [Potassium Dichromate results in increased abundance of chromium hexavalent ion] which results in decreased expression of GNRH1 protein (PMID 38532648)
- [Potassium Dichromate results in increased abundance of chromium hexavalent ion] which results in increased expression of GNRHR protein (PMID 38532648)
- [Potassium Dichromate results in increased abundance of chromium hexavalent ion] which results in increased activity of GPT protein (PMID 28988497, 30974164)
- Resveratrol inhibits the reaction [chromium hexavalent ion results in increased activity of GPT protein] (PMID 35024197)
- S-allylcysteine inhibits the reaction [[Potassium Dichromate results in increased abundance of chromium hexavalent ion] which results in increased activity of GPT protein] (PMID 28988497)
- chromium hexavalent ion affects the expression of and results in increased activity of GSR protein (PMID 18306314)
- [Potassium Dichromate results in increased abundance of chromium hexavalent ion] which results in decreased activity of GSR protein (PMID 28988497)
- S-allylcysteine inhibits the reaction [[Potassium Dichromate results in increased abundance of chromium hexavalent ion] which results in decreased activity of GSR protein] (PMID 28988497)
- Ascorbic Acid inhibits the reaction [chromium hexavalent ion results in decreased expression of GSTM1 mRNA] (PMID 23470461)
- [Potassium Dichromate results in increased abundance of chromium hexavalent ion] which results in increased activity of GUSB protein (PMID 28988497)
- S-allylcysteine inhibits the reaction [[Potassium Dichromate results in increased abundance of chromium hexavalent ion] which results in increased activity of GUSB protein] (PMID 28988497)
- [Potassium Dichromate results in increased abundance of chromium hexavalent ion] which results in increased expression of HIF1A protein (PMID 30974164)
- [Potassium Dichromate results in increased abundance of chromium hexavalent ion] which results in decreased expression of HMOX1 mRNA (PMID 36849043)
- [Potassium Dichromate results in increased abundance of chromium hexavalent ion] which results in decreased expression of HMOX1 protein (PMID 36849043)
- Resveratrol inhibits the reaction [chromium hexavalent ion results in decreased expression of HMOX1 mRNA] (PMID 35024197)
- Resveratrol inhibits the reaction [chromium hexavalent ion results in decreased expression of HMOX1 protein] (PMID 35024197)
- Ascorbic Acid inhibits the reaction [chromium hexavalent ion results in decreased expression of HSD17B1 mRNA] (PMID 18602937)
- Ascorbic Acid inhibits the reaction [chromium hexavalent ion results in decreased expression of HSD17B2 mRNA] (PMID 18602937)
- [Potassium Dichromate results in increased abundance of chromium hexavalent ion] which results in increased expression of HSPA5 protein (PMID 30974164)
- Resveratrol inhibits the reaction [chromium hexavalent ion results in increased expression of IL1B protein] (PMID 35024197)
- chromium hexavalent ion results in decreased expression of and results in decreased phosphorylation of IRS1 protein (PMID 28911802)
- [Potassium Dichromate results in increased abundance of chromium hexavalent ion] which results in decreased expression of KISS1 protein (PMID 38532648)
- [Potassium Dichromate results in increased abundance of chromium hexavalent ion] which results in increased expression of LHB protein (PMID 33675932)
- Vitamin E inhibits the reaction [chromium hexavalent ion results in decreased expression of LHB protein] (PMID 20079796)
- Ascorbic Acid inhibits the reaction [chromium hexavalent ion results in decreased expression of LHCGR mRNA] (PMID 18602937)
- Acetylcysteine inhibits the reaction [chromium hexavalent ion results in increased activity of MAPK1 protein] (PMID 8616849)
- Buthionine Sulfoximine promotes the reaction [chromium hexavalent ion results in increased activity of MAPK1 protein] (PMID 8616849)
- [chromium hexavalent ion results in increased activity of MAPK1 protein] which results in increased abundance of Peroxides (PMID 8616849)
- Acetylcysteine inhibits the reaction [chromium hexavalent ion results in increased activity of MAPK3 protein] (PMID 8616849)
- Buthionine Sulfoximine promotes the reaction [chromium hexavalent ion results in increased activity of MAPK3 protein] (PMID 8616849)
- [chromium hexavalent ion results in increased activity of MAPK3 protein] which results in increased abundance of Peroxides (PMID 8616849)
- [Potassium Dichromate results in increased abundance of chromium hexavalent ion] which results in decreased expression of MFN2 mRNA (PMID 36849043)
- [Potassium Dichromate results in increased abundance of chromium hexavalent ion] which results in decreased expression of MFN2 protein (PMID 36849043)
- Sirolimus inhibits the reaction [chromium hexavalent ion results in increased phosphorylation of MTOR protein] (PMID 30236763)
- [Potassium Dichromate results in increased abundance of chromium hexavalent ion] which results in decreased expression of NFE2L2 mRNA (PMID 36849043)
- [Potassium Dichromate results in increased abundance of chromium hexavalent ion] which results in decreased expression of NFE2L2 protein (PMID 36849043)
- Resveratrol inhibits the reaction [chromium hexavalent ion results in increased acetylation of NFE2L2 protein] (PMID 35024197)
- [Potassium Dichromate results in increased abundance of chromium hexavalent ion] which results in increased expression of NOS2 protein (PMID 28988497)
- S-allylcysteine inhibits the reaction [[Potassium Dichromate results in increased abundance of chromium hexavalent ion] which results in increased expression of NOS2 protein] (PMID 28988497)
- [Potassium Dichromate results in increased abundance of chromium hexavalent ion] which results in decreased expression of NQO1 mRNA (PMID 36849043)
- [Potassium Dichromate results in increased abundance of chromium hexavalent ion] which results in decreased expression of NQO1 protein (PMID 36849043)
- Resveratrol inhibits the reaction [chromium hexavalent ion results in decreased expression of NQO1 mRNA] (PMID 35024197)
- Resveratrol inhibits the reaction [chromium hexavalent ion results in decreased expression of NQO1 protein] (PMID 35024197)
- Ascorbic Acid inhibits the reaction [chromium hexavalent ion results in decreased expression of NR5A1 mRNA] (PMID 18602937)
- Ascorbic Acid inhibits the reaction [chromium hexavalent ion results in decreased expression of PCNA protein] (PMID 21621607)
- [Potassium Dichromate results in increased abundance of chromium hexavalent ion] which results in decreased expression of POU1F1 protein (PMID 38532648)
- [Potassium Dichromate results in increased abundance of chromium hexavalent ion] which results in decreased expression of PPARGC1A mRNA (PMID 36849043)
- [Potassium Dichromate results in increased abundance of chromium hexavalent ion] which results in decreased expression of PPARGC1A protein (PMID 36849043)
- Ascorbic Acid inhibits the reaction [chromium hexavalent ion results in decreased expression of PRL protein] (PMID 18602937)
- [Potassium Dichromate results in increased abundance of chromium hexavalent ion] which results in decreased expression of PRLR protein (PMID 33675932)
- [Potassium Dichromate results in increased abundance of chromium hexavalent ion] which results in increased expression of RELA protein (PMID 28988497)
- Resveratrol inhibits the reaction [chromium hexavalent ion results in increased acetylation of RELA protein] (PMID 35024197)
- S-allylcysteine inhibits the reaction [[Potassium Dichromate results in increased abundance of chromium hexavalent ion] which results in increased expression of RELA protein] (PMID 28988497)
- Sirolimus inhibits the reaction [chromium hexavalent ion results in increased phosphorylation of RPS6KB1 protein] (PMID 30236763)
- Sirolimus inhibits the reaction [chromium hexavalent ion results in increased expression of SEMA3A protein] (PMID 30236763)
- [Potassium Dichromate results in increased abundance of chromium hexavalent ion] inhibits the reaction [TP53 protein modified form binds to SIRT1 protein] (PMID 35307491)
- [Potassium Dichromate results in increased abundance of chromium hexavalent ion] which results in decreased expression of SIRT1 mRNA (PMID 36849043)
